Keratan sulfate biosynthesis

Organism: Homo sapiens
Source: Reactome R-HSA-2022854; GO: keratan sulfate proteoglycan biosynthetic process (GO:0018146)

Three keratan sulfate polymers have been found (KS-I, KS-II, KS-III) bound to core proteins. KS-I is the best characterised keratan sulfate. It is 10 times more abundant in cornea than cartilage. KS-I is elongated by the alternate additions of galactose (Gal) and N-acetylglucosamine (GlcNAc), mediated by glycosyltransferases. Elongation is often terminated by the addition of a single N-acetylneuraminic acid (sialyl) or a fucose residue. KS-I is also sulfated on many Gal and GlcNAc residues by at least two sulfotransferases (reviewed in Caterson & Melrose, 2018; Funderburgh 2000, Funderburgh 2002, Quantock et al. 2010). These reactions are running in parallel which we cannot represent in the diagram. The intermediate reaction products shown are therefore only for demonstration purposes.
Evidence (PubMed): 12512857, 11030741, 20213925

Parent pathway: Keratan sulfate/keratin metabolism

Steps in order:

1. SLC35D2 exchanges UDP-GlcNAc for UMP
Equation: UDP-GlcNAc [cytosol] + UMP [Golgi lumen] → UDP-GlcNAc [Golgi lumen] + UMP [cytosol]
Enzyme or catalyst: SLC35D2 [Golgi membrane], nucleotide-sugar transmembrane transporter activity
The human gene SLC35D2 encodes the UDP-N-acetylglucosamine/UDP-glucose/GDP-mannose transporter (UGTREL8; homolog of Fringe connection protein 1, HFRC1). It resides on the Golgi membrane where it mediates the transport of nucleotide sugars including UDP-GlcNAc into the Golgi lumen in exchange for UMP (Suda et al. 2004, Ishida et al. 2005).
Where:
  UDP-GlcNAc = UDP-N-acetyl-alpha-D-glucosamine(2-)
  UMP = uridine 5'-monophosphate(2-)
Evidence (PubMed): 15607426, 15082721
Next: step 3
Leads on, in another pathway, to: EXTL3 dimer transfers GlcNAc to the GAG linker (in HS-GAG biosynthesis); EXT1:EXT2 transfers GlcNAc to the heparan chain (in HS-GAG biosynthesis)

2. B4GALTs transfer Gal to the N-glycan precursor
Equation: N-glycan-protein + UDP-Gal → Gal-glycan-protein + H+ + UDP
Location: Golgi lumen
Enzyme or catalyst: B4GALT1-6 homodimers [Golgi membrane], beta-N-acetylglucosaminylglycopeptide beta-1,4-galactosyltransferase activity (EC 2.4.1.38)
B4GALTs transfer galactose (Gal) from UDP-Gal to the N-glycan modified core protein (Wu et al., 2023). The family of beta 4-galactosyltransferases (B4GALTs) is composed of at least six known members with different Km and acceptor specificities (Guo et al. 2001) that probably originated by gene duplication (Lo et al. 1998). They mediate the transfer of galactose to high-mannose N-glycan structures which initiate the beginning of keratan sulfate (KS) biosynthesis. B4GALT1 is associated with Congenital Disorder of Glycosylation of type IId (MIM:607091) (Hansske et al. 2002), and is expressed as two splicing isoforms of which only one is localized in the Golgi system (Lopez et al. 1991, Schaub et al. 2006).
Where:
  N-glycan-protein = any of N-glycan ACAN, N-glycan FMOD, N-glycan KERA, N-glycan LUM, N-glycan OGN, N-glycan OMD, N-glycan PRELP
  N-glycan ACAN: with N4-(N-acetylamino)glucosyl-L-asparagine
  N-glycan FMOD: with N4-(N-acetylamino)glucosyl-L-asparagine
  N-glycan KERA: with N4-(N-acetylamino)glucosyl-L-asparagine
  N-glycan LUM: with N4-(N-acetylamino)glucosyl-L-asparagine
  N-glycan OGN: with N4-(N-acetylamino)glucosyl-L-asparagine
  N-glycan OMD: with N4-(N-acetylamino)glucosyl-L-asparagine
  N-glycan PRELP: with N4-(N-acetylamino)glucosyl-L-asparagine
  UDP-Gal = UDP-alpha-D-galactose(2-)
  Gal-glycan-protein = any of Gal-glycan ACAN, Gal-glycan FMOD, Gal-glycan KERA, Gal-glycan LUM, Gal-glycan OGN, Gal-glycan OMD, Gal-glycan PRELP
  Gal-glycan ACAN: with N4-(N-acetylamino)glucosyl-L-asparagine
  Gal-glycan FMOD: with N4-(N-acetylamino)glucosyl-L-asparagine
  Gal-glycan KERA: with N4-(N-acetylamino)glucosyl-L-asparagine
  Gal-glycan LUM: with N4-(N-acetylamino)glucosyl-L-asparagine
  Gal-glycan OGN: with N4-(N-acetylamino)glucosyl-L-asparagine
  Gal-glycan OMD: with N4-(N-acetylamino)glucosyl-L-asparagine
  Gal-glycan PRELP: with N4-(N-acetylamino)glucosyl-L-asparagine
  B4GALT1-6 homodimers = any of B4GALT1 homodimer, B4GALT2 homodimer, B4GALT3 homodimer, B4GALT4 homodimer, B4GALT5:Mn2+, B4GALT6:Mn2+
  B4GALT1 homodimer = complex of 2 B4GALT1:Mn2+
  B4GALT1:Mn2+ = complex of B4GALT1, Mn2+
  B4GALT2 homodimer = complex of 2 B4GALT2
  B4GALT3 homodimer = complex of 2 B4GALT3
  B4GALT4 homodimer = complex of 2 B4GALT4
  B4GALT5:Mn2+ = complex of Mn2+, B4GALT5
  B4GALT6:Mn2+ = complex of B4GALT6, Mn2+
Evidence (PubMed): 11588157, 11901181, 17021253, 9597550, 1714903, 38034954
Follows, from another pathway: SLC35A2 exchanges UDP-Gal, UDP-GalNAc for UMP (in Transport of nucleotide sugars)
Next: step 3

3. B3GNT1,2,3,4,7 add GlcNAc to form Keratan-PG
Equation: Gal-glycan-protein + UDP-GlcNAc → Keratan(1)-PG + H+ + UDP
Location: Golgi lumen
Enzyme or catalyst: B3GNT1,2,3,4,7 [Golgi membrane], N-acetyllactosaminide beta-1,3-N-acetylglucosaminyltransferase activity (EC 2.4.1.149)
The UDP-GlcNAc:betaGal beta-1,3-N-acetylglucosaminyltransferase family (B3GNTs) consists of 9 members in humans (Kolbinger et al, 1998; Shiraishi et al, 2001; Togayachi et al, 2001; Iwai et al, 2002; Huang et al, 2004; Ishida et al, 2005; Zheng et al, 2004). Members 1,2,3,4 and 7 can catalyse the addition of N-acetylglucosamine (GlcNAc) to the galactosyl residue of the sachharide chain in a beta-1,3 linkage to form a structure called Keratan-proteoglycan (PG).
Where:
  Keratan(1)-PG = any of Keratan(1)-ACAN, Keratan(1)-FMOD, Keratan(1)-KERA, Keratan(1)-LUM, Keratan(1)-OGN, Keratan(1)-OMD, Keratan(1)-PRELP
  Keratan(1)-ACAN: with N4-(N-acetylamino)glucosyl-L-asparagine
  Keratan(1)-FMOD: with N4-(N-acetylamino)glucosyl-L-asparagine
  Keratan(1)-KERA: with N4-(N-acetylamino)glucosyl-L-asparagine
  Keratan(1)-LUM: with N4-(N-acetylamino)glucosyl-L-asparagine
  Keratan(1)-OGN: with N4-(N-acetylamino)glucosyl-L-asparagine
  Keratan(1)-OMD: with N4-(N-acetylamino)glucosyl-L-asparagine
  Keratan(1)-PRELP: with N4-(N-acetylamino)glucosyl-L-asparagine
  B3GNT1,2,3,4,7 = any of N-acetyllactosaminide beta-1,3-N-acetylglucosaminyltransferase (B4GAT1), UDP-GlcNAc:betaGal beta-1,3-N-acetylglucosaminyltransferase 2 (B3GNT2), UDP-GlcNAc:betaGal beta-1,3-N-acetylglucosaminyltransferase 3 (B3GNT3), UDP-GlcNAc:betaGal beta-1,3-N-acetylglucosaminyltransferase 4 (B3GNT4), UDP-GlcNAc:betaGal beta-1,3-N-acetylglucosaminyltransferase 7 (B3GNT7)
Evidence (PubMed): 9417100, 11283017, 11821425, 15486459, 11042166, 15560372, 15620693
Follows, from another pathway: SLC35A3 exchanges UDP-GlcNAc for UMP (in Transport of nucleotide sugars); SLC35B4 mediates the transport of UDP-N-acetylglucosamine into the Golgi lumen (in Transport of nucleotide sugars)
Next: step 4

4. B4GALTs transfer Gal to the keratan chain
Equation: UDP-Gal + Keratan(1)-PG → Keratan(2)-PG + H+ + UDP
Location: Golgi lumen
Enzyme or catalyst: B4GALT1-6 homodimers [Golgi membrane], beta-N-acetylglucosaminylglycopeptide beta-1,4-galactosyltransferase activity (EC 2.4.1.38)
The family of beta 4-galactosyltransferases (B4GALTs) is composed by at least six known members with different Km and acceptor specificities (Guo et al. 2001) and probably originated by duplication (Lo et al. 1998). They mediate the transfer of galactose to N-glycan structures, either to begin, or in this case, to elongate keratan chains. B4GALT1 is associated with Congenital Disorder of Glycosylation of type IId (MIM:607091) (Hansske et al. 2002), and is expressed as two splicing isoforms of which only one is localized in the Golgi system (Lopez et al. 1991, Schaub et al. 2006).
Where:
  Keratan(2)-PG = any of Keratan(2)-ACAN, Keratan(2)-FMOD, Keratan(2)-KERA, Keratan(2)-LUM, Keratan(2)-OGN, Keratan(2)-OMD, Keratan(2)-PRELP
  Keratan(2)-ACAN: with N4-(N-acetylamino)glucosyl-L-asparagine
  Keratan(2)-FMOD: with N4-(N-acetylamino)glucosyl-L-asparagine
  Keratan(2)-KERA: with N4-(N-acetylamino)glucosyl-L-asparagine
  Keratan(2)-LUM: with N4-(N-acetylamino)glucosyl-L-asparagine
  Keratan(2)-OGN: with N4-(N-acetylamino)glucosyl-L-asparagine
  Keratan(2)-OMD: with N4-(N-acetylamino)glucosyl-L-asparagine
  Keratan(2)-PRELP: with N4-(N-acetylamino)glucosyl-L-asparagine
Evidence (PubMed): 11901181, 11588157, 17021253, 9597550, 1714903
Follows, from another pathway: SLC35A2 exchanges UDP-Gal, UDP-GalNAc for UMP (in Transport of nucleotide sugars)
Next: step 5

5. B4GALTs transfer Gal to a branch of keratan
Equation: Keratan(2)-PG + UDP-Gal → Keratan(3)-PG + H+ + UDP
Location: Golgi lumen
Enzyme or catalyst: B4GALT1-6 homodimers [Golgi membrane], beta-N-acetylglucosaminylglycopeptide beta-1,4-galactosyltransferase activity (EC 2.4.1.38)
The family of beta 4-galactosyltransferases (B4GALTs) is composed by at least six known members with different Km and acceptor specificities (Guo et al. 2001) that probably originated by gene duplication (Lo et al. 1998). They mediate the transfer of galactose to N-glycan structures, in this case, to elongate an antenna with a keratan chain. B4GALT1 is associated with Congenital Disorder of Glycosylation of type IId (MIM:607091) (Hansske et al. 2002), and is expressed as two splicing isoforms of which only one is localized in the Golgi system (Lopez et al. 1991, Schaub et al. 2006).
Where:
  Keratan(3)-PG = any of Keratan(3)-ACAN, Keratan(3)-FMOD, Keratan(3)-KERA, Keratan(3)-LUM, Keratan(3)-OGN, Keratan(3)-OMD, Keratan(3)-PRELP
  Keratan(3)-ACAN: with N4-(N-acetylamino)glucosyl-L-asparagine
  Keratan(3)-FMOD: with N4-(N-acetylamino)glucosyl-L-asparagine
  Keratan(3)-KERA: with N4-(N-acetylamino)glucosyl-L-asparagine
  Keratan(3)-LUM: with N4-(N-acetylamino)glucosyl-L-asparagine
  Keratan(3)-OGN: with N4-(N-acetylamino)glucosyl-L-asparagine
  Keratan(3)-OMD: with N4-(N-acetylamino)glucosyl-L-asparagine
  Keratan(3)-PRELP: with N4-(N-acetylamino)glucosyl-L-asparagine
Evidence (PubMed): 11901181, 11588157, 17021253, 9597550, 1714903
Follows, from another pathway: SLC35A2 exchanges UDP-Gal, UDP-GalNAc for UMP (in Transport of nucleotide sugars)
Next: step 6

6. ST3GAL1-4,6 optionally cap keratan chain
Equation: Keratan(3)-PG + CMP-Neu5Ac → H+ + Keratan(4)-PG + CMP
Location: Golgi lumen
Enzyme or catalyst: ST3GAL1-4,6 [Golgi membrane], beta-galactoside (CMP) alpha-2,3-sialyltransferase activity (EC 2.4.3.4)
The human genes ST3GAL1-4 and 6 encode for sialyltransferase1-4 and 6 respectively (Shang et al. 1999, Kim et al. 1996, Kitagawa and Paulson, 1993, Basu et al. 1993, Okajima et al. 1999). They add a sialyl residue to the growing keratan chain, blocking any further chain elongation.
Where:
  CMP-Neu5Ac = CMP-N-acetyl-beta-neuraminate(2-)
  Keratan(4)-PG = any of Keratan(4)-ACAN, Keratan(4)-FMOD, Keratan(4)-KERA, Keratan(4)-LUM, Keratan(4)-OGN, Keratan(4)-OMD, Keratan(4)-PRELP
  Keratan(4)-ACAN: with N4-(N-acetylamino)glucosyl-L-asparagine
  Keratan(4)-FMOD: with N4-(N-acetylamino)glucosyl-L-asparagine
  Keratan(4)-KERA: with N4-(N-acetylamino)glucosyl-L-asparagine
  Keratan(4)-LUM: with N4-(N-acetylamino)glucosyl-L-asparagine
  Keratan(4)-OGN: with N4-(N-acetylamino)glucosyl-L-asparagine
  Keratan(4)-OMD: with N4-(N-acetylamino)glucosyl-L-asparagine
  Keratan(4)-PRELP: with N4-(N-acetylamino)glucosyl-L-asparagine
  CMP = cytidine 5'-monophosphate(2-)
  ST3GAL1-4,6 = any of ST3GAL1, ST3GAL2, ST3GAL3, ST3GAL4, ST3GAL6
Evidence (PubMed): 8611500, 8333853, 10504389, 10206952, 8920913
Next: step 7

7. Sulfation of GlcNAc residues on Keratan-PG forms KSPG
Equation: Keratan(4)-PG + PAPS → H+ + KSPG(1) + PAP
Location: Golgi lumen
Enzyme or catalyst: CHST2,3,5,6 [Golgi membrane], N-acetylglucosamine 6-O-sulfotransferase activity (EC 2.8.2)
Carbohydrate sulfotransferases 2, 3, 5 and 6 (CHST2, 3, 5 and 6) catalyze the transfer of sulfate to position 6 of non-reducing ends of N-acetylglucosamine (GlcNAc) residues within keratan-like molecules (Sakaguchi et al. 2000, Lee et al. 1999, Akama et al. 2002). Keratan(4)-PG represents keratan before sulfation has occurred.
Where:
  PAPS = 3'-phosphonato-5'-adenylyl sulfate(4-)
  KSPG(1) = any of KS(1)-ACAN, KS(1)-FMOD, KS(1)-KERA, KS(1)-LUM, KS(1)-OGN, KS(1)-OMD, KS(1)-PRELP
  KS(1)-ACAN: with N4-(N-acetylamino)glucosyl-L-asparagine
  KS(1)-FMOD: with N4-(N-acetylamino)glucosyl-L-asparagine
  KS(1)-KERA: with N4-(N-acetylamino)glucosyl-L-asparagine
  KS(1)-LUM: with N4-(N-acetylamino)glucosyl-L-asparagine
  KS(1)-OGN: with N4-(N-acetylamino)glucosyl-L-asparagine
  KS(1)-OMD: with N4-(N-acetylamino)glucosyl-L-asparagine
  KS(1)-PRELP: with N4-(N-acetylamino)glucosyl-L-asparagine
  PAP = adenosine 3',5'-bismonophosphate(4-)
  CHST2,3,5,6 = any of CHST2, CHST3, CHST5, CHST6
Evidence (PubMed): 11042394, 12218059, 10491328
Follows, from another pathway: SLC35B2,3 exchange cytosolic PAPS with Golgi PAP (in Transport of nucleotide sugars)
Next: step 8

8. CHST1 transfers sulfate to Gal on keratan chain
Equation: KSPG(1) + PAPS → KSPG(2) + PAP
Location: Golgi lumen
Enzyme or catalyst: CHST1 [Golgi membrane], keratan sulfotransferase activity (EC 2.8.2.21)
Carbohydrate sulfotransferase 1 (CHST1, keratan sulfate Gal-6 sulfotransferase) mediates the sulfation of galactose (Gal) on position 6 in keratan sulfate proteoglycans (KSPGs) (Fukuta et al. 1997).
Where:
  KSPG(2) = any of KS(2)-ACAN, KS(2)-FMOD, KS(2)-KERA, KS(2)-LUM, KS(2)-OGN, KS(2)-OMD, KS(2)-PRELP
  KS(2)-ACAN: with N4-(N-acetylamino)glucosyl-L-asparagine
  KS(2)-FMOD: with N4-(N-acetylamino)glucosyl-L-asparagine
  KS(2)-KERA: with N4-(N-acetylamino)glucosyl-L-asparagine
  KS(2)-LUM: with N4-(N-acetylamino)glucosyl-L-asparagine
  KS(2)-OGN: with N4-(N-acetylamino)glucosyl-L-asparagine
  KS(2)-OMD: with N4-(N-acetylamino)glucosyl-L-asparagine
  KS(2)-PRELP: with N4-(N-acetylamino)glucosyl-L-asparagine
Evidence (PubMed): 9405439
Follows, from another pathway: SLC35B2,3 exchange cytosolic PAPS with Golgi PAP (in Transport of nucleotide sugars)
Next: step 9

9. KSPG is secreted from the cell
Equation: KSPG(2) [Golgi lumen] → KSPG(2) [extracellular region]
Once formed, keratan sulfate proteoglycans (KSPGs) are secreted from the cell into the extracellular matrix (ECM) by an unknown translocation mechanism, possibly the standard secretory pathway (Funderburgh 2000). KSPG can bind with many cell surface and extracellular proteins.
Evidence (PubMed): 11030741
Leads on, in another pathway, to: Extracellular KSPG translocates to the lysosome for degradation (in Keratan sulfate degradation)

Genes (29): ACAN, B3GNT2, B3GNT3, B3GNT4, B3GNT7, B4GALT1, B4GALT2, B4GALT3, B4GALT4, B4GALT5, B4GALT6, B4GAT1, CHST1, CHST2, CHST3, CHST5, CHST6, FMOD, KERA, LUM, OGN, OMD, PRELP, SLC35D2, ST3GAL1, ST3GAL2, ST3GAL3, ST3GAL4, ST3GAL6